# Operon: Replication (DnaA) II (SMP0002240, PW002308)

Organism: Escherichia coli
Category: Protein

## Description
The DnaA replication operon consists of the genes dnaA, dnaN and recF. This operon can be regulated by two promoters, one at -232 and the other at -153. The promoter at -232 is activated by an ArgP DNA-binding transcriptional activator binding to either 219.5, -49.5 or -69.5 and it can be repressed by a DnaA-ATP transcriptional dual regulator binding to 23 bp downstream the promoter. The second promoter is activated and repressed by DnaA binding to -40, -51, or -61 , and repressed by DnaA binding to -57

## Steps
1. RNA polymerase sigma 70 (rpoC, rpoB, rpoA, rpoD) => RNA polymerase sigma 70 (rpoC, rpoB, rpoA, rpoD) (the change is not specified)
2. RNA polymerase sigma 70 (rpoC, rpoB, rpoA, rpoD) => Promoter + RNA polymerase sigma 70 (rpoC, rpoB, rpoA, rpoD)
3. 2 HTH-type transcriptional regulator ArgP (argP) => ArgP DNA-binding transcriptional activator (argP)

## Proteins
DNA-directed RNA polymerase subunit beta (rpoB, P0A8V2); DNA-directed RNA polymerase subunit beta' (rpoC, P0A8T7); HTH-type transcriptional regulator ArgP (argP, P0A8S1); RNA polymerase, sigma 70 (sigma D) factor (rpoD, P00579); DNA-directed RNA polymerase subunit alpha (rpoA, P0A7Z4)